carboxy hexacosanoyl-CoA (cpd15937) in ModelSEED biochemistry

formula C48H82N7O19P3S, charge -4, mass 1185.0

BiGG chexccoa

Formed in:
- CO2 + Hexacosanoyl-CoA <=> H2O + carboxy hexacosanoyl-CoA (rxn10639)
- CO2 + Hexacosanoyl-CoA <=> H+ + carboxy hexacosanoyl-CoA (rxn13423)
Consumed in:
- 2 H2O + carboxy hexacosanoyl-CoA + cyclopropanated keto-meroacid AMP (2 cyclopropane rings) <=> CoA + CO2 + AMP + 2 H+ + keto mycolate (2 cyclopropanated rings) (rxn10637)
- 2 H2O + carboxy hexacosanoyl-CoA + cyclopropanated methoxy-meroacid AMP (2 cyclopropane rings) <=> CoA + CO2 + AMP + 2 H+ + methoxy mycolate (2 cyclopropanated rings) (rxn10646)
- 2 H2O + carboxy hexacosanoyl-CoA + cyclopropanated methyl hydroxy keto meroacid AMP (1 cyclopropane ring) <=> CoA + CO2 + AMP + 2 H+ + keto mycolate (1 cyclopropanated rings) (rxn10650)
- 2 H2O + carboxy hexacosanoyl-CoA + cyclopropanated methyl hydroxy methoxy meroacid AMP (1 cyclopropane ring) <=> CoA + CO2 + AMP + 2 H+ + methoxy mycolate (1 cyclopropanated ring) (rxn10657)
- 2 H2O + carboxy hexacosanoyl-CoA + cyclopropanated alpha meroacid AMP (2 cyclopropane rings) <=> CoA + CO2 + AMP + 2 H+ + mycolate (2 cyclopropanated rings) (rxn10669)
- H2O + carboxy hexacosanoyl-CoA + alpha-meroacyl-1-AMP <=> CoA + CO2 + AMP + alpha-meroacyl-1-mycolate (rxn13507)
- H2O + carboxy hexacosanoyl-CoA + keto-meroacid-3-AMP <=> CoA + CO2 + AMP + keto-meroacid-3-mycolate (rxn13508)
- H2O + carboxy hexacosanoyl-CoA + alpha-meroacyl-3-AMP <=> CoA + CO2 + AMP + alpha-meroacyl-3-mycolate (rxn13509)
- H2O + carboxy hexacosanoyl-CoA + cis-cyclopropane-methoxy-meroacid-1-AMP <=> CoA + CO2 + AMP + cis-cyclopropane-methoxy-meroacid-1-mycolate (rxn13510)
- H2O + carboxy hexacosanoyl-CoA + trans-cyclopropane-methoxy-meroacid-1-AMP <=> CoA + CO2 + AMP + trans-cyclopropane-methoxy-meroacid-1-mycolate (rxn13511)
- H2O + carboxy hexacosanoyl-CoA + methoxy-meroacyl-AMP-2 <=> CoA + CO2 + AMP + methoxy-meroacid-2-mycolate (rxn13512)
- H2O + carboxy hexacosanoyl-CoA + cis-39-C58oyl-AMP <=> CoA + CO2 + AMP + methoxy-meroacid-3-mycolate (rxn13513)
- H2O + carboxy hexacosanoyl-CoA + cis-cyclopropane-keto-meroacid-1-AMP <=> CoA + CO2 + AMP + cis-cyclopropane-keto-meroacid-1-mycolate (rxn13514)
- H2O + carboxy hexacosanoyl-CoA + trans-cyclopropane-keto-meroacid-1-AMP <=> CoA + CO2 + AMP + trans-cyclopropane-keto-meroacid-1-mycolate (rxn13515)
- H2O + carboxy hexacosanoyl-CoA + keto-meroacid-2-AMP <=> CoA + CO2 + AMP + keto-meroacid-2-mycolate (rxn13516)